CGGBP1
Organism: Homo sapiens
Identifier: Q9UFW8
Protein name: CGG triplet repeat-binding protein 1

Regulation collected from pathway and interaction resources:
1. ATM (Serine-protein kinase ATM) acts on CGGBP1 [REACH, SPIKE, Sparser; PMID 24196442, 17525332]
2. ATR (Serine/threonine-protein kinase ATR) acts on CGGBP1 [REACH, Sparser, iPTMnet; PMID 24196442]
3. AR (Androgen receptor) regulates transcription of CGGBP1 [HTRIdb; PMID 20610535]
4. FOXP3 (Forkhead box protein P3) regulates transcription of CGGBP1 [HTRIdb; PMID 20554955]
5. Binding partners, no direction known: CGGBP1 [HuRI, IntAct; PMID 25416956, 32296183]; MRM1 [HINT, HuRI, IntAct; PMID 33961781, 32296183]; REL [HuRI, IntAct; PMID 25416956, 29892012]; SUV39H2 [HPRD, SPIKE; PMID 16169070]

Intercellular roles and location: intracellular